Aluminum Chloride
Caenorhabditis elegans, Comparative Toxicogenomics Database, MeSH D000077410

Aluminum Chloride results in decreased expression of protein:
- smf-3 (PMID 23106139)

Interactions in context:
- CED-4 protein affects the susceptibility to Aluminum Chloride (PMID 23106139)
- SKN-1 protein affects the susceptibility to Aluminum Chloride (PMID 23106139)
- SMF-3 results in increased susceptibility to Aluminum Chloride (PMID 23106139)
